Organism: Mus musculus
Source: MouseCyc (gene list; steps from MetaCyc)

Reactions in order:
1. 2 glutathione + hydrogen peroxide => glutathione disulfide + 2 H2O (EC 1.11.1.9)
   follows step 3
2. 2 glutathione + a hydroperoxy-fatty-acyl-[lipid] => glutathione disulfide + a hydroxy-fatty-acyl-[lipid] + H2O (EC 1.11.1.12)
   follows step 3
3. glutathione disulfide + NADPH + H+ => 2 glutathione + NADP+ (EC 1.8.1.7)
   follows step 1

Genes (9): Gpx7, Gpx1, Gpx3, Gpx2, Gpx6, Gpx5, Gpx8, Gpx4, Gsr

Pathway name: glutathione redox reactions I

Identifier: PWY-4081
Pathway class: Reductant Biosynthesis
Expected taxonomic range: Bacteria; Eukaryota
References: PMID 12606554, 11544348

Summary (from the reference record of this pathway):
General Background

Thiols such as glutathione play several major roles in the cell, including maintainance of the redox balance, fighting reactive oxygen and nitrogen species, and the detoxification of many other toxins and stress-inducing factors (see glutathione-mediated detoxification I). In most organisms the major thiol is the tripeptide glutathione (γ-Glu-Cys-Gly, known as GSH), whose intracellular concentration ranges from 0.5-10 mM (see γ-glutamyl cycle).

Most of the glutathione pool is kept in its reduced form. For example, in Escherichia coli, the ratio of reduced to oxidized glutathione is 200:1 [PMID 11544348]. The functionality of GSH largely depends on its being in a reduced form.

About This Pathway

One of the main roles of glutathione in the cell is the reduction of other molecules, such as peroxides or protein-disulfide groups. In this pathway the process is represnted by EC 1.11.1.12, phospholipid-hydroperoxide glutathione peroxidase:

2 glutathione + a hydroperoxy-fatty-acyl-[lipid] → glutathione disulfide + a hydroxy-fatty-acyl-[lipid] + H2O

and by EC 1.11.1.9, glutathione peroxidase:

2 glutathione + hydrogen peroxide → glutathione disulfide + 2 H2O

In the process two molecules of GSH are condensed into a single molecule of the oxidized form, glutathione disulfide. In eukaryotes this oxidation reaction is often catalyzed by enzymes belonging to the glutathione peroxidase family. It was believed that glutathione-dependent peroxidases are not present in prokaryotic organisms, but recently some glutathione-dependent peroxidases have been discovered in bacteria [PMID 12606554].

The glutathione disulfide is reduced back to GSH by the action of EC 1.8.1.7, glutathione-disulfide reductase

Another redox cycle involving glutathione is described in glutathione-glutaredoxin redox reactions.
